Wdr89 (MGI:MGI:1919588)
Organism: Mus musculus
Type: Gene Ontology causal activity model

Annotated activities:
- Wdr89 has no recorded molecular function [no data found: GO_REF:0000015]
- Wdr89 acts causally upstream of or within corpus callosum development [mutant phenotype: PMID 29078390]
Other statements:
- Wdr89 has no recorded location [no data found: GO_REF:0000015]